WNK1 (Homo sapiens): relations recorded in Comparative Toxicogenomics Database
Gene-to-gene relations here were derived automatically, often by joining two papers through a shared chemical. They need not mean that one gene acts on the other.

WNK1 has its expression controlled by INS [PMID 28628672]; NOG [PMID 27188386].
WNK1 has its state changed by ABCB1 [PMID 25728017, 28903495]; ALAD [PMID 16341691, 19515364, 20510440, 28903495, 30025905, 30081045]; ALDH2 [PMID 28212632, 28903495]; AQP7 [PMID 11972053, 32406909]; AQP9 [PMID 11972053, 19341753, 32406909]; AS3MT [PMID 28537708, 32406909]; BACH1 [PMID 28903495, 36096218]; CTSL [PMID 23968587, 32406909]; GCLM [PMID 25728017, 28903495]; GSTO1 [PMID 16930657, 32406909]; GSTT1 [PMID 25728017, 28903495]; HECTD4 [PMID 28212632, 28903495]; MT2A [PMID 22005883, 28903495]; MYL2 [PMID 28212632, 28903495]; OGA; PNP [PMID 12928150, 19248796, 32406909]; SLC11A2 [PMID 25483413, 28903495]; SLC4A7 [PMID 17687451, 28903495]; SLCO1B1 [PMID 16479312, 32406909]; STIM1 [PMID 24953315, 28903495]; TRPC1 [PMID 24953315, 28903495]; VDR [PMID 19515364, 20692022, 23433214, 28903495].
WNK1 is affected by (-)-demecolcine [PMID 23649840]; 3-isobutyl-1-methyl-7H-xanthine [PMID 28628672]; Arsenic [PMID 25304211]; Bisphenol B [PMID 34186270]; CGP 52608 [PMID 28238834]; Delta(9)-tetrahydrocannabinol [PMID 29691375]; Vincristine [PMID 23649840]; aflatoxin B1 [PMID 27153756]; all-trans-retinoic acid [PMID 15498508, 33167477]; amiodarone [PMID 19774075]; arsenite(3-) [PMID 32406909]; benzo[a]pyrene [PMID 27901495]; benzo[a]pyrene diol epoxide I [PMID 19150397]; bisphenol A [PMID 31601247, 36232920]; bisphenol F [PMID 28628672, 31601247]; cadmium atom [PMID 35301059]; caffeine [PMID 35688186]; cisplatin [PMID 27594783]; coumarin [PMID 35688186]; dexamethasone [PMID 28628672]; dicrotophos [PMID 28302478]; dorsomorphin [PMID 27188386]; doxorubicin [PMID 29803840]; enzyme inhibitor [PMID 23301498]; ethanol [PMID 23378141].
WNK1 is affected by folic acid [PMID 23378141]; fulvestrant [PMID 31601247]; indometacin [PMID 28628672]; ivermectin [PMID 32959892]; lead(0) [PMID 28903495]; methylmercury chloride [PMID 23179753, 26272509, 27188386, 28001369]; paracetamol [PMID 29067470]; ribonucleotide; rotenone [PMID 32368861]; tamibarotene [PMID 15498508]; testosterone enanthate [PMID 17440010]; thimerosal [PMID 27188386]; trichostatin A [PMID 24935251, 26272509, 27188386]; urethane [PMID 28818685]; valproic acid [PMID 29154799]; vorinostat [PMID 27188386]; zoledronic acid [PMID 20977926].
WNK1 is in a complex with G3BP1; RORA.